A KEGG ortholog group

Pathways
- Ribosome biogenesis in eukaryotes (map03008)
- NF-kappa B signaling pathway (map04064)
- Mitophagy - animal (map04137)
- Mitophagy - yeast (map04139)
- Wnt signaling pathway (map04310)
- Adherens junction (map04520)
- Circadian rhythm - plant (map04712)
- Alzheimer disease (map05010)
- Prion disease (map05020)
- Pathways of neurodegeneration - multiple diseases (map05022)
- Measles (map05162)
- PD-L1 expression and PD-1 checkpoint pathway in cancer (map05235)

Diseases
- Okur-Chung neurodevelopmental syndrome (H02854)

Functional classification
- KEGG Orthology (KO) > Brite Hierarchies > Protein families: metabolism > Protein kinases
- KEGG Orthology (KO) > Brite Hierarchies > Protein families: genetic information processing > Ribosome biogenesis
- Enzymes > 2. Transferases > 2.7  Transferring phosphorus-containing groups > 2.7.11  Protein-serine/threonine kinases > 2.7.11.1  non-specific serine/threonine protein kinase
- Protein kinases > Serine/threonine kinases: Other > CK2 family
- Ribosome biogenesis > Eukaryotic type > 90S particles > Kinase

Name of this ortholog: casein kinase II subunit alpha
KEGG ortholog K03097
Symbol: CSNK2A
EC: 2.7.11.1

Genes in model organisms
- Homo sapiens (human): CSNK2A1, CSNK2A2, CSNK2A3
- Mus musculus (house mouse): Csnk2a1, Csnk2a2
- Drosophila melanogaster (fruit fly): CkIIalpha
- Caenorhabditis elegans (nematode): kin-3
- Saccharomyces cerevisiae (budding yeast): CKA1, CKA2
- Arabidopsis thaliana (thale cress): AT2G23070, CKA3, CKA2, CKA1
- Rattus norvegicus (rat): Csnk2a1, Csnk2a2
- Danio rerio (zebrafish): csnk2a4, csnk2a2a, csnk2a1, zgc:86598, csnk2a2b
- Schizosaccharomyces pombe (fission yeast): cka1
- Oryza sativa japonica (Japanese rice): 4332003, 4334206, 4342248

References
- Meisner H et al. Molecular cloning of the human casein kinase II alpha subunit. Biochemistry 28:4072-6 (1989) PMID:2752008
- Filhol O and Cochet C. Protein kinase CK2 in health and disease: Cellular functions of protein kinase CK2: a dynamic affair. Cell Mol Life Sci 66:1830-9 (2009) doi:10.1007/s00018-009-9151-1
- Berkey CD and Carlson M. A specific catalytic subunit isoform of protein kinase CK2 is required for phosphorylation of the repressor Nrg1 in Saccharomyces cerevisiae. Curr Genet 50:1-10 (2006) doi:10.1007/s00294-006-0070-5
- Kanki T et al. Casein kinase 2 is essential for mitophagy. EMBO Rep 14:788-94 (2013) doi:10.1038/embor.2013.114
